Cell cycle
Gallus gallus pathway, WikiPathways WP844
This pathway was inferred from Homo sapiens pathway WP179(r30295)] with a 62% conversion rate.
Classified as: cell cycle pathway

(From http://en.wikipedia.org/wiki/Cell_cycle) The cell cycle is the series of events that takes place in a cell leading to its division and duplication (replication). Regulation of the cell cycle involves processes crucial to the survival of a cell, including the detection and repair of genetic damage as well as the prevention of uncontrolled cell division. Two key classes of regulatory molecules, cyclins and cyclin-dependent kinases (CDKs), determine a cell's progress through the cell cycle.

Adapted from: http://www.genome.ad.jp/kegg/pathway/hsa/hsa04110.html

Interactions:
- DNA damage checkpoint leads to ATR (dashed line)
- DNA damage checkpoint leads to PRKDC (dashed line)
- PRKDC leads to TP53
- TP53 leads to CDKN1A
- TP53 leads to GADD45A
- TP53 leads to RCJMB04_5e12 (YWHAG)
- CDKN1A inhibits (CCNE2, CCNE1)
- GADD45A inhibits (CCNB2 (CCNB1), CCNB3, CCNB1)
- RCJMB04_5e12 (YWHAG) inhibits (CCNB2 (CCNB1), CCNB3, CCNB1)
- ARF inhibits MDM2
- MDM2 inhibits RB1
- MDM2 inhibits TP53
- Growth Factor leads to signaling; pathway; MAPK (dashed line)
- signaling; pathway; MAPK leads to (CDK6, CDK4) (dashed line)
- (CDK6, CDK4) inhibits RB1
- (CDK6, CDK4) inhibits RBL1
- RB1 -- ABL1
- RB1 inhibits E2F
- RBL1 inhibits E2F
- Growth Factor withdrawal leads to GSK3B (GSK3A) (dashed line)
- GSK3B (GSK3A) inhibits (CCND2, CCND3)
- EP300 leads to TP53
- TGFB1 leads to (SMAD3, SMAD4) (dashed line)
- (ATM, ATR) leads to TP53 (PMID 9733515)
- ATM leads to CHEK1
- MPEG1 leads to BUB1B
- (SCF, SKP2) leads to CDKN1B
- (SCF, SKP2) leads to CDKN1A
- CDKN1B inhibits (CCND2, CCND3)
- CDKN1B inhibits (CCNE2, CCNE1)
- SMAD4 leads to CDKN2A
- SMAD4 leads to CDKN1B
- CDKN2A inhibits (CCND2, CCND3)
- (CHEK2, CHEK1) leads to TP53
- (CHEK2, CHEK1) inhibits CDC25A
- (CHEK2, CHEK1) inhibits (CDC25B, CDC25C)
- CDC25A leads to (CDK6, CDK4)
- CDC25A leads to CDK2
- CDC25A leads to CDC2 (CDK1)
- CDK2 leads to CDC6 (dashed line)
- CDK2 inhibits RB1
- CDC6 leads to ORC
- ORC -- MCM
- ORC leads to DNA
- CDC2 (CDK1) leads to RB1
- (CDC25B, CDC25C) leads to CDC2 (CDK1)
- CDC2 (CDK1) leads to PLK1
- PLK1 leads to (CDC25B, CDC25C)
- (MAD2L1, MAD1L1, MAD2L2) inhibits (CDC20, APC/C)
- (CDC20, APC/C) leads to (PTTG3, PTTG1 (PTTG2), PTTG2)
- (CDC20, APC/C) leads to (CDH1, APC/C) (dashed line)
- (PTTG3, PTTG1 (PTTG2), PTTG2) inhibits ESPL1
- ESPL1 inhibits SMC1L1
- (CDH1, APC/C) leads to CDC2 (CDK1)
- PCNA inhibits (CCND2, CCND3)
- 14-3-3 -- (CDC25B, CDC25C)
- (SCF, SKP2) leads to (CCNE2, CCNE1)
- CDC45L leads to MCM
- WEE1 inhibits CDC2 (CDK1)
- PKMYT1 inhibits CDC2 (CDK1)
- PKMYT1 inhibits PLK1
- HDAC -- RB1
- (E2F, TFDP1) leads to DNA
- DNA leads to (CCNE2, CCNE1)
- DNA leads to S-phase proteins (dashed line)
- (DBF4, CDC7) leads to MCM
- TBC1D8 inhibits MEN
- MEN leads to (CDC14A, CDC14C (CDC14B))
- (CDC14A, CDC14C (CDC14B)) leads to (CDH1, APC/C)

Also drawn, without a connecting line: (CCNA2, CCNA1); MCM (Mini-Chromosome Maintenance) complex (MCM7, MCM6, MCM4, MCM2, MCM5, MCM3); (CCNH, CDK2); ORC (Origin Recognition complex) (ORC4L, ORC3L, ORC1L, ORC5L, ORC2L, ORC6L); Transcription Factor E2F (UBE2F, E2F3, RBL1, E2F1, E2F4, E2F2, E2F6, RCJMB04_30p22 (E2F5)); Histone Deacetylases (HDAC4, HDAC7A, HDAC8, HDAC1, HDAC5, HDAC6, HDAC3, HDAC2); GeneProduct

Genes and proteins (81): PTTG2, CDKN2A, YWHAG, CDK6, CCNA2, CDC20, MPEG1, CCNE2, ORC4, RB1, TBC1D8, HDAC4, CCND2, PRKDC, EP300, ORC3, BUB3, CHEK2, HDAC7, MDM2, CDC14A, HDAC8, CCNH, ESPL1, HDAC1, CDKN1B, RBL1, MAD2L1, CCNB1, CDK2, UBE2F, BUB1B, ORC1, MAD1L1, SMAD3, CDC45, CCNE1, CCNB3, TFDP1, E2F3, WEE1, CDH1, CCND3, TGFB1, CDC25A, TP53, ATM, ABL1, SKP2, CDC6, CCNA1, SMAD4, CDKN1A, E2F1, ATR, E2F4, HDAC3, MCM6, CHEK1, HDAC2, MCM4, BUB1, ORC5, PKMYT1, MCM2, MAD2L2, E2F2, CDK1, PLK1, ORC2, MCM5, DBF4, GSK3A, GADD45A, ORC6, MCM3, CDC7, CDC14B, E2F6, PCNA, E2F5

Diagram labels: Condensin; Separin; Apoptosis; Securin; p16,15,18,19; p27,57; p21; Ubiquitin; mediated; proteolysis; R-point; (Start)
Notes on components:
- PTTG3: PTTG3; pituitary tumor-transforming
- PTTG1 (PTTG2): PTTG1; pituitary tumor-transforming
- RCJMB04_5e12 (YWHAG): YWHAG; tyrosine 3-monooxygenase/tryptophan 5-monooxygenase activation protein gamma polypeptid
- CDK6: CDK6; cyclin-dependent kinase 6 [EC:2.7.1.-]
- CCNA2: CCNA2; cyclin A2
- CDC20: CDC20; CDC20 cell division cycle 20 homolog (S. cerevisiae
- CCNE2: CCNE2; cyclin E
- CDC25B: CDC25B; cell division cycle 25B [EC:3.1.3.48]
- ORC4L: ORC4L; origin recognition complex subunit 4-like (yeast)
- RB1: RB1; retinoblastoma 1 (including osteosarcoma)
- HDAC4: HDAC4; histone deacetylase 4
- CCND2: CCND2; cyclin D2
- PRKDC: PRKDC; protein kinase DNA-activated catalytic polypeptide [EC:2.7.1.37]
- SMC1L1: SMC1L1; SMC1 structural maintenance of chromosomes 1-like 1 (yeast
- EP300: EP300; E1A binding protein p300
- ORC3L: ORC3L; origin recognition complex subunit 3-like (yeast)
- BUB3: BUB3; BUB3 budding uninhibited by benzimidazoles 3 homolog (yeast)
- CHEK2: CHEK2; CHK2 checkpoint homolog (S. pombe) [EC:2.7.1.-]
- HDAC7A: HDAC7A; histone deacetylase 7
- MDM2: MDM2; Mdm2 transformed 3T3 cell double minute 2 p53 binding protein (mouse)
- MCM7: MCM7; MCM7 minichromosome maintenance deficient 7 (S. cerevisiae)
- CDC14A: CDC14A; CDC14 cell division cycle 14 homolog A (S. cerevisiae
- HDAC8: HDAC8; histone deacetylase
- CCNH: CCNH; cyclin H
- ESPL1: ESPL1; extra spindle poles like 1 (S. cerevisiae
- HDAC1: HDAC1; histone deacetylase 1
- CDKN1B: CDKN1A; cyclin-dependent kinase inhibitor 1A (p21 Cip1)
- MAD2L1: MAD2L1; MAD2 mitotic arrest deficient-like 1 (yeast)
- CCNB2 (CCNB1): CCNB2; cyclin B2
- CDK2: CDK2; cyclin-dependent kinase 2 [EC:2.7.1.-]
- HDAC5: HDAC5; histone deacetylase 5
- UBE2F: UBE2F; ubiquitin-conjugating enzyme E2F (UBC6 homolog C. elegans
- BUB1B: BUB1B; BUB1 budding uninhibited by benzimidazoles 1 homolog beta (yeast) [EC:2.7.1.-]
- ORC1L: ORC1L; origin recognition complex subunit 1-like (yeast)
- HDAC6: HDAC6; histone deacetylase 6
- MAD1L1: MAD1L1; MAD1 mitotic arrest deficient-like 1 (yeast
- PTTG2: PTTG2; pituitary tumor-transforming
- SMAD3: MADH3; MAD mothers against decapentaplegic homolog 3 (Drosophila)
- CDC45L: CDC45L; CDC45 cell division cycle 45-like (S. cerevisiae)
- CCNE1: CCNE1; cyclin E
- CCNB3: CCNB3; cyclin B
- TFDP1: TFDP1; transcription factor Dp-1
- E2F3: E2F3; E2F transcription factor 3
- WEE1: WEE1; WEE1+ homolog (S. pombe) [EC:2.7.1.112]
- CCND3: CCND3; cyclin D3
- RBL1: RBL1; retinoblastoma-like 1 (p107)
- CDK4: CDK4; cyclin-dependent kinase 4 [EC:2.7.1.-]
- CDC25C: CDC25C; cell division cycle 25C [EC:3.1.3.48]
- CDC25A: CDC25A; cell division cycle 25A [EC:3.1.3.48]
- ATM: ATM; ataxia telangiectasia mutated (includes complementation groups A C and D) [EC:2.7.1.37]
- ABL1: ABL1; v-abl Abelson murine leukemia viral oncogene homolog 1 [EC:2.7.1.112
- SKP2: SKP2; S-phase kinase-associated protein 2 (p45
- CDC6: CDC6; CDC6 cell division cycle 6 homolog (S. cerevisiae
- CCNA1: CCNA1; cyclin A1
- SMAD4: MADH4; MAD mothers against decapentaplegic homolog 4 (Drosophila)
- CCNB1: CCNB1; cyclin B1
- E2F1: E2F1; E2F transcription factor 1
- ATR: ATR; ataxia telangiectasia and Rad3 related
- E2F4: E2F4; E2F transcription factor 4 p107/p130-binding
- HDAC3: HDAC3; histone deacetylase 3
- MCM6: MCM6; MCM6 minichromosome maintenance deficient 6 (MIS5 homolog S. pombe) (S. cerevisiae)
- CHEK1: CHEK1; CHK1 checkpoint homolog (S. pombe) [EC:2.7.1.-]
- HDAC2: HDAC2; histone deacetylase 2
- MCM4: MCM4; MCM4 minichromosome maintenance deficient 4 (S. cerevisiae
- BUB1: BUB1; BUB1 budding uninhibited by benzimidazoles 1 homolog (yeast) [EC:2.7.1.-]
- ORC5L: ORC5L; origin recognition complex subunit 5-like (yeast)
- PKMYT1: PKMYT1; membrane-associated tyrosine- and threonine-specific cdc2-inhibitory kinas
- MCM2: MCM2; MCM2 minichromosome maintenance deficient 2 mitotin (S. cerevisiae
- MAD2L2: MAD2L2; MAD2 mitotic arrest deficient-like 2 (yeast)
- E2F2: E2F2; E2F transcription factor 2
- CDC2 (CDK1): CDC2; cell division cycle 2 G1 to S and G2 to M [EC:2.7.1.-
- PLK1: PLK; polo-like kinase (Drosophila) [EC:2.7.1.-]
- ORC2L: ORC2L; origin recognition complex subunit 2-like (yeast)
- MCM5: MCM5; MCM5 minichromosome maintenance deficient 5 cell division cycle 46 (S. cerevisiae)
- DBF4: ASK; activator of S phase kinas
- GSK3B (GSK3A): GSK3B; glycogen synthase kinase 3 beta [EC:2.7.1.37]
- ORC6L: ORC6L; origin recognition complex subunit 6-like (yeast)
- MCM3: MCM3; MCM3 minichromosome maintenance deficient 3 (S. cerevisiae)
- CDC7: CDC7L1; CDC7 cell division cycle 7-like 1 (S. cerevisiae) [EC:2.7.1.-]
- CDC14C (CDC14B): CDC14B; CDC14 cell division cycle 14 homolog B (S. cerevisiae
- E2F6: E2F6; E2F transcription factor 6
- PCNA: PCNA; proliferating cell nuclear antigen
- RCJMB04_30p22 (E2F5): E2F5; E2F transcription factor 5 p130-binding
References:
- Canman CE et al. (1998) Activation of the ATM kinase by ionizing radiation and phosphorylation of p53. Science. PMID 9733515